Organism: Phytoplasma australiense

Member: Glycerol-3-phosphate dehydrogenase [NAD(P)+], gene gpsA (PA0684), UniProt B1VAP5, EC 1.1.1.94
  dihydroxyacetone phosphate + NADH + H(+) => sn-glycerol 3-phosphate + NAD(+) [RHEA:11092]
  dihydroxyacetone phosphate + NADPH + H(+) => sn-glycerol 3-phosphate + NADP(+) [RHEA:11096]
  Location: Cytoplasm
  Evidence for the pathway: by sequence model

Pathway: glycerophospholipid metabolism (membrane lipid metabolism) in Phytoplasma australiense.
